CEBPE: innate immunity interactions
Curated in InnateDB. Organism: Homo sapiens.

CEBPE interacts with ALOX5AP (physical association; ALOX5AP dna). unspecified method, PMID 12571239; chromatin immunoprecipitation assay, monocyte, peripheral blood, PMID 12571239; electrophoretic mobility supershift assay, monocyte, peripheral blood, PMID 12571239
CEBPE interacts with CEBPD (physical association). pull down, PMID 15588942; two hybrid, PMID 15588942; array technology, PMID 12805554
CEBPE interacts with CEBPD (physical association). two hybrid, PMID 15588942
CEBPE interacts with CSF2RB (transcriptional regulation; CSF2RB dna). electrophoretic mobility supershift assay, myeloblast, promyelocytic leukemia cell line, PMID 10453008
CEBPE interacts with CSF3R (physical association). electrophoretic mobility supershift assay, fibroblast, kidney, PMID 10233885
CEBPE interacts with DDIT3 (physical association). two hybrid, PMID 15588942
CEBPE interacts with ELANE (physical association; ELANE dna). electrophoretic mobility supershift assay, chronic myeloid leukemia cell line, PMID 10233885
CEBPE interacts with GATA1 (physical association). coimmunoprecipitation, eosinophil, acute myeloid leukemia cell line, PMID 12202480; affinity chromatography technology, PMID 12202480
CEBPE interacts with LDOC1 (physical association). two hybrid, PMID 15588942
CEBPE interacts with LTF (physical association; LTF dna). electrophoretic mobility supershift assay, epithelial cell, embryonic kidney cell line, PMID 15588942; chromatin immunoprecipitation assay, promyelocytic leukemia cell line, PMID 12522000
CEBPE interacts with MXD1 (physical association; MXD1 dna). chromatin immunoprecipitation assay, monocyte, histiocytic lymphoma cell, PMID 18203738
CEBPE interacts with PIAS1 (physical association). two hybrid, PMID 15588942; anti tag coimmunoprecipitation, epithelial cell, embryonic kidney cell line, PMID 15588942; affinity chromatography technology, PMID 15588942
CEBPE interacts with PRG2 (physical association; PRG2 dna). electrophoretic mobility supershift assay, eosinophil, acute myeloid leukemia cell line, PMID 12202480
CEBPE interacts with SIPA1L1 (physical association). two hybrid, PMID 15588942
CEBPE interacts with SPI1 (physical association). coimmunoprecipitation, eosinophil, acute myeloid leukemia cell line, PMID 12202480
CEBPE interacts with UBE2I (physical association). two hybrid, PMID 15588942
CEBPE interacts with ZMYM2 (physical association). two hybrid, PMID 15588942
MLLT6 interacts with CEBPE (physical association). two hybrid, PMID 15588942